AIFM1: innate immunity interactions
Curated in InnateDB. Organism: Homo sapiens.

ADRB2 interacts with AIFM1 (physical association). coimmunoprecipitation, epithelial cell, embryonic kidney cell line, PMID 23798571; affinity chromatography technology, PMID 23798571
RNF2 interacts with AIFM1 (physical association). anti bait coimmunoprecipitation, epithelial cell, prostate gland, PMID 24457600; affinity chromatography technology, PMID 24457600
SUZ12 interacts with AIFM1 (physical association). anti bait coimmunoprecipitation, epithelial cell, prostate gland, PMID 24457600; affinity chromatography technology, PMID 24457600